# (3R)-3-hydroxyacyl-[acyl-carrier-protein]:NAD+ oxidoreductase
KEGG reaction R02766

## Equation
(3R)-3-Hydroxyacyl-[acyl-carrier protein] + NAD+ <=> 3-Oxoacyl-[acyl-carrier protein] + NADH + H+

## Compounds
* NAD+ (C00003, C21H28N7O14P2)
* NADH (C00004, C21H29N7O14P2)
* H+ (C00080, H)
* 3-Oxoacyl-[acyl-carrier protein] (C00685, C3H2O2SR2)
* (3R)-3-Hydroxyacyl-[acyl-carrier protein] (C01271, C3H4O2SR2)

## Substrate-product pairs
* NAD+ / NADH (RC00001)
* 3-Oxoacyl-[acyl-carrier protein] / (3R)-3-Hydroxyacyl-[acyl-carrier protein] (RC00103)

## Enzymes
* 3-oxoacyl-[acyl-carrier-protein] reductase (NADH) (EC 1.1.1.212)

## Comment
* general reaction

## Cross-references
* RHEA: 19916
